CYP2A6 (Homo sapiens): relations recorded in Comparative Toxicogenomics Database
Gene-to-gene relations here were derived automatically, often by joining two papers through a shared chemical. They need not mean that one gene acts on the other.

CYP2A6 catalyses a step that follows the step catalysed by CYP1A1 [PMID 20566340, 32198085]; CYP1A2 [PMID 1302044, 12401345, 12505289, 15155557, 15980104, 17097115 and 13 more]; CYP2B6 [PMID 12024803, 12406643, 12464242, 12488541, 16141602, 17035386 and 1 more].
CYP2A6 catalyses a step that precedes the step catalysed by ABCC5 [PMID 11376561, 15897250, 18212800]; CYP2B6 [PMID 12488541]; CYP2C8 [PMID 28478157, 31629065]; CYP2C9 [PMID 28478157, 31629065]; CYP2D6 [PMID 28478157, 31629065]; CYP3A4 [PMID 28478157, 31629065]; GSTA2 [PMID 28478157, 31629065]; GSTA4 [PMID 28478157, 31629065]; GSTM2 [PMID 28478157, 31629065]; GSTM4 [PMID 28478157, 31629065]; GSTP1 [PMID 28478157, 31629065]; HIF1A [PMID 11376561, 17066447, 18212800]; MPO [PMID 10616189, 11376561, 11393269, 11927840, 12401345, 15155557 and 3 more]; NQO1 [PMID 29281794, 31629065]; NQO2 [PMID 29281794, 31629065]; SULT1A1 [PMID 10616189, 11181495, 11376561, 11393269, 11927840, 12401345 and 3 more]; UGT1A4 [PMID 10999944, 11259349, 11353760, 11805739, 12024803, 12487152 and 16 more]; UGT1A9 [PMID 10616189, 10999944, 11259349, 11353760, 11376561, 11393269 and 24 more]; UGT2B15 [PMID 7574722, 7835232, 10616189, 11376561, 11393269, 11927840 and 4 more].
CYP2A6 changes the state of ACSL1 [PMID 23825647]; ALDH2 [PMID 10609638, 10616189]; ALDH3B1 [PMID 10616189, 20699116]; APOB [PMID 11376561, 18212800, 32535746]; APOC3 [PMID 11376561, 18212800, 32535746]; APP [PMID 16627626, 29618714]; ATP5F1E [PMID 23825647]; BAX [PMID 11376561, 18212800, 19097688]; BCL2 [PMID 10616189, 26088127]; BDNF [PMID 16790237]; BID [PMID 10568827, 10779637, 10891390, 11376561, 12414664, 14607657 and 9 more]; BIRC5 [PMID 10616189, 16601104, 26088127]; CASP1 [PMID 11376561, 15162350, 18212800]; CASP3 [PMID 10779637, 11376561, 12414664, 15120327, 15282376, 15996812 and 23 more]; CASP6 [PMID 11376561, 18212800, 18497562]; CASP7 [PMID 11376561, 18212800, 26544897]; CASP8 [PMID 11376561, 18212800, 19816940, 20876774, 26544897]; CASP9 [PMID 11376561, 15546879, 17498489, 18212800, 19816940]; CAT [PMID 9733665, 32278787]; CCL2 [PMID 10616189, 36416909]; CCL3 [PMID 10616189, 36416909]; CCND1 [PMID 10403840, 10616189, 18805435]; CDC25A [PMID 16862215]; CDC6 [PMID 16862215]; CDK4 [PMID 10403840, 10616189, 18805435].
CYP2A6 changes the state of CDK6 [PMID 18805435]; CDKN1A [PMID 11376561, 15489892, 18212800]; CDS1 [PMID 23825647]; CES2 [PMID 11376561, 16963839, 18212800]; CHRNA2 [PMID 9454827]; CHRNA3 [PMID 9454827, 11600638, 34628512]; CHRNA4 [PMID 9336329, 9454827, 10336510, 11708903, 14645658, 15615518 and 3 more]; CHRNA7 [PMID 9336329, 10082212, 10216184, 10668854, 10999944, 11259349 and 22 more]; CHRNB2 [PMID 9336329, 10336510, 11708903, 14645658, 15615518, 16569710 and 2 more]; CHRNB4 [PMID 9454827, 11600638, 34628512]; CSF2 [PMID 9606035]; CTSB [PMID 11376561, 18212800, 19816940]; CXCL8 [PMID 10616189, 11376561, 18212800, 22119045, 23199342, 35147423 and 1 more]; CYCS [PMID 11701223]; CYP1A2 [PMID 16243959, 27137136, 32278787]; CYP3A4; E2F1 [PMID 16601104, 16862215]; E2F2 [PMID 16862215]; E2F3 [PMID 16862215]; E2F4 [PMID 11376561, 16862215, 18212800, 27129209]; E2F5 [PMID 16862215]; EGR1 [PMID 11376561, 18212800, 18757417, 22198237]; EIF4E [PMID 11376561, 15611226, 18212800, 30836163]; EIF4EBP1 [PMID 11376561, 15611226, 18212800, 30836163]; EP300 [PMID 11376561, 18212800, 27129209].
CYP2A6 changes the state of ESR2 [PMID 16243959, 22989670, 27137136]; FGF2 [PMID 16365874, 17630920, 22198237]; GAPDH [PMID 11376561, 17169984, 18212800]; GATA4 [PMID 24089524]; GATA6 [PMID 24089524]; GGCT [PMID 23825647]; GM2A [PMID 23825647]; GNAI2 [PMID 23825647]; GPATCH2 [PMID 23825647]; GPR50 [PMID 23825647]; HBB [PMID 11376561, 17169984, 18212800]; HSD17B7 [PMID 23825647]; ID2 [PMID 23825647]; IFNB1 [PMID 31154625]; IL10 [PMID 29673796]; IL12B [PMID 10616189, 36416909]; IL18 [PMID 11376561, 15162350, 18212800, 35131329]; IL1A [PMID 10616189, 12781210]; IL1B [PMID 27180639, 29642561, 32473187, 35131329]; IL33 [PMID 29673796]; IL6 [PMID 11376561, 18212800, 28065790, 29673796, 35147423]; KRT18 [PMID 11376561, 15754201, 18212800]; LDLRAD3 [PMID 23825647]; LHB [PMID 12893845]; LMNA [PMID 11376561, 18212800, 18497562].
CYP2A6 changes the state of MVP [PMID 11376561, 15750632, 18212800]; MYOF [PMID 23825647]; NCL [PMID 11376561, 17169984, 18212800]; NEAT1 [PMID 23825647]; NFE2L1 [PMID 23825647]; NFKB1 [PMID 11376561, 16637064, 18212800]; NFYA [PMID 11376561, 18212800, 27129209]; NFYB [PMID 11376561, 18212800, 27129209]; NOS2 [PMID 10616189, 26088127]; PARP1 [PMID 11376561, 15896711, 15996812, 16525653, 17461495, 17982676 and 11 more]; PARP4 [PMID 23825647]; PDGFB [PMID 16149045]; PF4 [PMID 10616189, 22273509]; PRL [PMID 12893845]; PRPS1 [PMID 23825647]; PTK2 [PMID 10568827, 10616189, 10668854, 10779637, 10891390, 10999944 and 58 more]; RAF1 [PMID 16862215]; RB1 [PMID 16601104, 16862215]; RBL1 [PMID 16862215]; RBL2 [PMID 16862215]; RELA [PMID 11376561, 16637064, 18212800, 18448488]; RND3 [PMID 23825647]; RPS24 [PMID 23825647]; SH3D19 [PMID 23825647]; SLC15A1 [PMID 10616189, 21147219].
CYP2A6 changes the state of SP1 [PMID 11376561, 15489892, 18212800, 24089524]; STAT3 [PMID 10616189, 18448488, 21606497, 26088127]; TENT4A [PMID 23825647]; TF [PMID 36372912]; THBS1 [PMID 11376561, 18212800, 18757417]; THRB [PMID 16243959, 18584933, 27137136]; TMEM222 [PMID 23825647]; TNF [PMID 10616189, 21237301, 21606497, 23199342, 29673796, 36416909]; TP53 [PMID 11376561, 15489892, 16963839, 18212800, 18779317, 19010883 and 3 more]; TRIM28 [PMID 23825647]; UBE2C [PMID 11376561, 18212800, 27129209]; VEGFA [PMID 17630920, 22198237, 23618901]; YBX1 [PMID 11376561, 15750632, 18212800]; ZC3H7A [PMID 23825647]; ZFP36 [PMID 21606497].
CYP2A6 controls consumption of (-)-cotinine [PMID 2362266, 3557628, 8079500, 8627511, 10409404, 12024803 and 7 more]; (R)-(+)-verbenone [PMID 12867494]; 1,7-dimethylxanthine [PMID 12505289, 15980104, 17916905, 19215233]; 2,6-dichlorobenzonitrile [PMID 12464242]; 2,6-dimethylaniline [PMID 11409937]; 2,6-dimethylnaphthalene [PMID 17156750]; 4,4'-methylene-bis-(2-chloroaniline) [PMID 1740010]; 4-(5,6,7,8-tetrahydroimidazo[1,5-a]pyridin-5-yl)benzonitrile [PMID 12464242, 12487152, 15980104]; 4-(N-nitrosomethylamino)-1-(3-pyridyl)butan-1-one [PMID 11259349, 11684323, 11774366, 11805739, 12115524, 12214673 and 7 more]; 4-nitroanisole [PMID 12464242]; 4-nitrophenol [PMID 15135088]; 5-Hydroxyflavone [PMID 30964977]; N'-Nitrosoanabasine [PMID 11774366, 12214673]; N'-Nitrosoanatabine [PMID 11774366, 12214673]; N'-Nitrosonornicotine [PMID 9029045, 11774366, 12214673, 19018727, 27567546]; N,N-diethyl-m-toluamide [PMID 11854147]; N-Nitrosodi-n-propylamine [PMID 10910959, 11600130]; N-Nitrosopyrrolidine [PMID 11774366, 12214673]; N-nitroso-N-methyl-4-aminobutyric acid [PMID 35882637]; N-nitrosodiethylamine [PMID 11600130, 11774366, 12214673, 35882637]; N-nitrosodimethylamine [PMID 11960914]; N-nitrosomorpholine [PMID 11774366]; N-nitrosopiperidine [PMID 11774366, 12214673]; Nicotine [PMID 10448083, 10663384, 10668854, 10911933, 10999944, 11180041 and 51 more]; Sudan I [PMID 17159775].
CYP2A6 controls consumption of Tegafur [PMID 11376561, 12172220, 15980104, 18212800]; acenaphthene [PMID 25642975]; acenaphthylene [PMID 25642975]; amodiaquine [PMID 31629065]; artesunate [PMID 12920490]; bilirubin IXalpha [PMID 22465937]; bromodichloromethane [PMID 12076521]; caffeine [PMID 12505289, 17916905]; chrysin [PMID 30964977]; cocaine [PMID 10616189]; coumarin [PMID 8819299, 9827545, 10616189, 11237731, 11376561, 11393269 and 34 more]; estragole [PMID 19920071]; halothane [PMID 8637342, 8886607, 9103523, 12487152]; hexamethylphosphoric triamide [PMID 9007030]; ifosfamide [PMID 12136253]; lamotrigine [PMID 19961160]; letrozole [PMID 19845430]; m-xylene [PMID 17156750, 18247580]; methimazole [PMID 34788025]; methoxychlor [PMID 9733665, 12167570, 12433799]; methoxyflurane [PMID 7879937, 12464242]; methyl tert-butyl ether [PMID 11504148]; naphthalene [PMID 27137136]; nitrosamine [PMID 12487152, 12505289, 16470306, 22569203]; o-anisidine [PMID 15828049].
CYP2A6 controls consumption of o-xylene [PMID 17156750]; p-xylene [PMID 17156750, 18247580]; paracetamol [PMID 10741631, 20566340]; quinoline [PMID 8824525]; sevoflurane [PMID 7879937]; tert-butyl ethyl ether [PMID 11504148]; trans-3-hydroxycotinine [PMID 22569203]; triflumuron [PMID 31082524]; valproic acid [PMID 12487152, 16945988].
CYP2A6 controls expression of H2AX [PMID 35882637].
CYP2A6 controls production of (-)-cotinine [PMID 10668854, 10999944, 11259349, 11353760, 11805739, 12024803 and 17 more]; 1,1,1-Trichloro-2-(4-hydroxyphenyl)-2-(4-methoxyphenyl)ethane [PMID 9733665]; 1,7-dimethyluric acid [PMID 12505289, 19215233]; 1-naphthol [PMID 16243959, 27137136]; 2-n-Propyl-4-pentenoic acid [PMID 16945988]; 4,4'-methanol-bisbenzonitrile [PMID 19845430]; 4-Hydroxyvalproic acid [PMID 16945988]; 5-Hydroxyvalproic acid [PMID 16945988]; 5-fluorouracil [PMID 11376561, 18212800]; N-methylthiourea [PMID 34788025]; Nicotine; benzaldehyde [PMID 10616189]; benzoic acid [PMID 10616189]; benzyl alcohol [PMID 10616189]; biliverdin [PMID 22465937]; trans-1,2-dihydronaphthalene-1,2-diol [PMID 16243959]; trans-3-hydroxycotinine [PMID 2362266, 3557628, 8627511, 12024803, 13872096, 16141602 and 2 more]; umbelliferone [PMID 9827545, 10616189, 11376561, 11393269, 11927840, 12401345 and 6 more].
CYP2A6 has its expression controlled by CYP2E1 [PMID 22530035]; ESR1 [PMID 17646279]; NFE2L2 [PMID 22530035, 28555106]; NQO1 [PMID 20887713]; NR3C1 [PMID 17978169]; TP53.
CYP2A6 has its state changed by ADIPOQ [PMID 17646279, 19081562]; AKR1C3 [PMID 17646279, 19010312, 20036328]; BMP15 [PMID 17646279, 22366471]; BMP2 [PMID 17646279, 23313114]; CGA [PMID 17646279, 19501113, 20378682, 22451503]; CGB3 [PMID 8263139, 17646279, 18191855, 19368227, 20130263, 22429990 and 2 more]; CGB5 [PMID 8263139, 17646279, 18191855, 19368227, 20130263, 22429990 and 2 more]; CGB8 [PMID 8263139, 17646279, 18191855, 19368227, 20130263, 22429990 and 2 more]; COMT [PMID 15288375, 17646279]; CYP19A1 [PMID 9435150, 16024248, 16030167, 16054388, 16569475, 17646279 and 4 more]; CYP1A1 [PMID 17646279, 31374317]; CYP2C19 [PMID 9714305, 17646279]; ESR1 [PMID 16061840, 17646279]; ESRRA [PMID 17646279, 20351196]; FGF8 [PMID 17646279]; FGF9 [PMID 17646279, 22798350]; FSHB [PMID 8263139, 17028438, 17646279, 18535249, 19081562, 19501113 and 12 more]; GDF9 [PMID 17646279, 22366471]; HSD17B1 [PMID 16054388, 17646279, 18855374]; HSD17B12 [PMID 16166196, 17280614, 17641292, 17646279]; HSD17B2 [PMID 16054388, 17646279]; HSD17B4 [PMID 16054388, 17646279]; HSD17B7 [PMID 16054388, 17646279]; IGF1 [PMID 17646279, 17656051, 19081562, 21239528, 21315524, 22798350 and 2 more]; IGF2 [PMID 17646279, 24055520].
CYP2A6 has its state changed by LHB [PMID 8263139, 17646279, 19394185, 23433069]; NAMPT [PMID 17646279, 23315983]; PRL [PMID 2943108, 12650681, 17646279]; SULT1E1 [PMID 17646279]; TGFB1 [PMID 17646279, 18635743]; TNF [PMID 16030167, 17646279].
CYP2A6 is affected by (+)-pilocarpine [PMID 12464242]; (-)-trans-epsilon-viniferin [PMID 12818727]; 17beta-estradiol [PMID 17646279, 22837389]; 1H-pyrazole [PMID 11038160]; 2,3,7,8-tetrachlorodibenzodioxine [PMID 26159488, 28571685, 29162470]; 2-tert-butylhydroquinone [PMID 24830941]; 5-methyltryptamine [PMID 26599973]; Aflatoxin G1 [PMID 36997055]; Aroclor 1254 [PMID 17851650]; Diallyl sulfide [PMID 18339364, 22530035]; Dipropyl sulfide [PMID 18339364]; FREE Fe [PMID 11927840]; Iron [PMID 11927840]; Isradipine [PMID 27732883]; L-ascorbic acid [PMID 17512695, 22530035]; N,N-diethyl-m-toluamide [PMID 19326769, 27091632]; N,N-diisopropyltryptamine [PMID 26599973]; N-Nitrosopyrrolidine [PMID 32234424]; Nicotine [PMID 22498344]; O-methyleugenol [PMID 32234424]; Rosiglitazone [PMID 25572481]; U0126 [PMID 22530035]; afimoxifene [PMID 17646279, 29285606]; aflatoxin B1 [PMID 20106945, 27153756]; alizarin [PMID 12379470].
CYP2A6 is affected by all-trans-retinoic acid [PMID 21376804]; alpha-linolenic acid [PMID 28555106]; alpha-methyltryptamine [PMID 26599973]; atazanavir sulfate [PMID 33819548]; atrazine [PMID 22310298]; benidipine [PMID 27732883]; benzaldehyde [PMID 32496054]; benzo[a]pyrene [PMID 20106945, 26343999, 32234424]; beta-naphthoflavone [PMID 19118567]; bilirubin IXalpha [PMID 22465937]; bisphenol A [PMID 26196221]; butylated hydroxyanisole [PMID 22530035]; calcitriol [PMID 21592394]; carbamazepine [PMID 17112801]; carbendazim [PMID 22310298]; carbosulfan [PMID 22310298]; chenodeoxycholic acid [PMID 33819548]; chlorfluazuron [PMID 22310298]; chlorpromazine [PMID 15135088]; chlorpyrifos [PMID 22310298]; cinnamaldehyde [PMID 32496054]; clofibric acid [PMID 11038160]; clothianidin [PMID 32201337]; cobalt dichloride [PMID 11038160]; corticosterone [PMID 35301062].
CYP2A6 is affected by coumarin [PMID 8627511, 8937855, 9103523, 9316878, 16035375, 16945988 and 1 more]; cycloheximide [PMID 22465937]; cyclosporin A [PMID 20106945, 33819548]; cyhalothrin [PMID 22310298]; cylindrospermopsin [PMID 23726867]; cypermethrin [PMID 22310298]; cyproconazole [PMID 29995386]; deltamethrin [PMID 22310298]; deoxycholic acid [PMID 33819548]; desipramine [PMID 15135088]; dexamethasone [PMID 10923861, 17978169]; diallyl disulfide [PMID 18339364]; diethyldithiocarbamic acid [PMID 8819299, 9103523, 10828259]; dimethyl sulfoxide [PMID 12843640]; dipropyl disulfide [PMID 18339364]; diuron [PMID 22310298]; endosulfan [PMID 26159488]; enilconazole [PMID 32201337]; ethanol [PMID 22530035, 35301062]; ethyl vanillin [PMID 32496054]; felodipine [PMID 27732883]; fenitrothion [PMID 22310298]; fenvalerate [PMID 22310298]; fipronil [PMID 27091632]; flavouring agent [PMID 32496054].
CYP2A6 is affected by fluphenazine [PMID 15135088]; fulvestrant [PMID 17646279]; glycochenodeoxycholic acid [PMID 33819548]; glycocholic acid [PMID 33819548]; glycodeoxycholic acid [PMID 33819548]; indole-3-methanol [PMID 17582584]; irinotecan [PMID 11901092]; isatin [PMID 15056799]; isoproturon [PMID 22310298]; linoleic acid [PMID 28555106]; malathion [PMID 22310298]; mangiferin [PMID 22815239]; methoxsalen [PMID 8819299, 9103523, 10828259, 10911933, 11353760, 11506127 and 8 more]; mifepristone [PMID 17978169]; myricetin [PMID 29753067]; nefazodone [PMID 33819548]; nicardipine [PMID 15863898]; obeticholic acid [PMID 27939613]; ochratoxin A [PMID 14994279, 26505656]; octadecanoic acid [PMID 28555106]; oleic acid [PMID 28555106]; organoselenium compound; paracetamol [PMID 26690555, 29067470, 33819548]; parathion [PMID 26196221]; perfluorononanoic acid [PMID 32588087].
CYP2A6 is affected by perfluorooctane-1-sulfonic acid [PMID 21964418, 33772556]; perfluorooctanoic acid [PMID 33772556, 37302725]; permethrin [PMID 19326768]; phenethyl isothiocyanate [PMID 10616189, 17582584]; phenobarbital [PMID 11038160, 15448115, 15629111, 16857725, 19084549, 19118567 and 2 more]; phenthoate [PMID 22310298]; profenofos [PMID 22310298]; progesterone [PMID 22837389]; quercetin [PMID 19215233]; rifampicin [PMID 14709624, 15629111, 16857725, 19118567, 24038852, 24830941 and 3 more]; safrole [PMID 15778010]; sirolimus [PMID 25929522]; skatole [PMID 28571685]; sodium arsenite [PMID 29301061, 31532247]; staurosporine [PMID 22530035]; tamoxifen [PMID 19812351]; tartrazine [PMID 33819548]; tebufenozide [PMID 22310298]; testosterone [PMID 21592394]; thiacloprid [PMID 32201337]; thioridazine [PMID 15135088]; trans-cinnamic acid [PMID 15072549]; tranylcypromine [PMID 10911933, 11353760, 15155557, 15980104, 19328226, 19961160 and 6 more]; tryptamine [PMID 11353760, 22498344]; tryptamines [PMID 26599973].
CYP2A6 is affected by valproic acid [PMID 29501571]; vanillin [PMID 32496054].
CYP2A6 is in a complex with ESR1; HNF4A; NR1I2; PPARGC1A.